Caption: MR diagram of HbA1c and lipid parameters summary from BMI to CHD.(a) MR estimate indicated that the genetically predicted BMI was positively associated with CHD, which was partially mediated by HbA1c and lipid parameters. Poor HbA1c likely caused poor lipid parameters, yet the reverse causal association was not established; (b, c) HbA1c and TG might be the main mediators in the link from BMI to CHD; (d) TC and LDL might be the main mediators in the link from HbA1c to CHD.BMI, body mass index; CHD, coronary heart disease; HbA1c, glycated hemoglobin; HDL, high-density lipoprotein; LDL, low-density lipoprotein; MR, Mendelian randomization; TC, total cholesterol; TG, triglycerides
Paper: Exploring the causal pathway from body mass index to coronary heart disease: a network Mendelian randomization study. Xun Hu, et al. Ther Adv Chronic Dis. 2020;11:2040622320909040. PMC7257848, F2
Pathway figure: MR diagram of HbA1c and lipid parameters summary from BMI to CHD.(a) MR estimate indicated that the genetically predicted BMI was positively associated with CHD, which was partially mediated by HbA1c and lipid parameters
